Reaction: Malonyl-[acyl-carrier protein] + Acetyl-[acyl-carrier protein] <-> CO2 + Holo-[acyl-carrier protein] + Acetoacetyl-[acp] (SABIO-RK)

Escherichia coli: beta-ketoacyl-acyl-carrier-protein synthase II (EC 2.3.1.179).
  - Malonyl-[acyl-carrier protein] + Acetyl-[acyl-carrier protein] => Holo-[acyl-carrier protein] + Acetoacetyl-[acp] + CO2; rate law Michaelis-Menten; pH 7.2, 25 °C; Km(Acetyl-[acyl-carrier protein]) 4e-05 M, Vmax 0.00025 mol s^-1 g^-1, concentration(Malonyl-[acyl-carrier protein]) 0.0001 M
Escherichia coli: beta-ketoacyl-acyl-carrier-protein synthase I (EC 2.3.1.41).
  - Malonyl-[acyl-carrier protein] + Acetyl-[acyl-carrier protein] => Holo-[acyl-carrier protein] + CO2 + Acetoacetyl-[acp]; rate law Michaelis-Menten; pH 7.2, 25 °C; concentration(Malonyl-[acyl-carrier protein]) 0.0001 M, Km(Acetyl-[acyl-carrier protein]) 3.1e-05 M, Vmax 0.0004267 mol s^-1 g^-1
Homo sapiens: beta-ketoacyl-acyl-carrier-protein synthase I (EC 2.3.1.41), OXSM (Q9NWU1). Source: Cloning, expression, and characterization of the human mitochondrial beta-ketoacyl synthase. Complementation of the yeast CEM1 knock-out strain (PMID 15668256).
  - Acetyl-[acyl-carrier protein] + Malonyl-[acyl-carrier protein] => Acetoacetyl-[acp] + CO2 + Holo-[acyl-carrier protein]; rate law Michaelis-Menten; recombinant; pH 6.8, 37 °C; Km(Acetyl-[acyl-carrier protein]) 5e-05 M, Vmax 4.167e-06 mol s^-1 g^-1, concentration(unknown compound) 2.7e-08 M, concentration(Acetyl-[acyl-carrier protein]) 1e-06 to 5e-05 M